Equation: N-acetyl-alpha-D-glucosaminyl-di-trans,octa-cis-undecaprenyl diphosphate = N-acetyl-alpha-D-galactosaminyl-di-trans,octa-cis-undecaprenyl diphosphate
Left side:
- N-acetyl-alpha-D-glucosaminyl-di-trans,octa-cis-undecaprenyl diphosphate [N-acetyl-α-D-glucosaminyl-1-diphospho-ditrans,polycis-undecaprenol(2−)]: CHEBI:62959; formula C63H103NO12P2, charge -2; SMILES CC(=O)N[C@H]1[C@@H](OP(=O)([O-])OP(=O)([O-])OC/C=C(/C)CC/C=C(/C)CC/C=C(/C)CC/C=C(/C)CC/C=C(/C)CC/C=C(/C)CC/C=C(/C)CC/C=C(/C)CC/C=C(\C)CC/C=C(\C)CCC=C(C)C)O[C@H](CO)[C@@H](O)[C@@H]1O
Right side:
- N-acetyl-alpha-D-galactosaminyl-di-trans,octa-cis-undecaprenyl diphosphate [N-acetyl-α-D-galactosaminyl-1-diphospho-ditrans,polycis-undecaprenol(2−)]: CHEBI:74214; formula C63H103NO12P2, charge -2; SMILES CC(=O)N[C@H]1[C@@H](OP(=O)([O-])OP(=O)([O-])OC/C=C(/C)CC/C=C(/C)CC/C=C(/C)CC/C=C(/C)CC/C=C(/C)CC/C=C(/C)CC/C=C(/C)CC/C=C(/C)CC/C=C(\C)CC/C=C(\C)CCC=C(C)C)O[C@H](CO)[C@H](O)[C@@H]1O
Reaction SMILES (left to right): CC(=O)N[C@H]1[C@@H](OP(=O)([O-])OP(=O)([O-])OC/C=C(/C)CC/C=C(/C)CC/C=C(/C)CC/C=C(/C)CC/C=C(/C)CC/C=C(/C)CC/C=C(/C)CC/C=C(/C)CC/C=C(\C)CC/C=C(\C)CCC=C(C)C)O[C@H](CO)[C@@H](O)[C@@H]1O>>CC(=O)N[C@H]1[C@@H](OP(=O)([O-])OP(=O)([O-])OC/C=C(/C)CC/C=C(/C)CC/C=C(/C)CC/C=C(/C)CC/C=C(/C)CC/C=C(/C)CC/C=C(/C)CC/C=C(/C)CC/C=C(\C)CC/C=C(\C)CCC=C(C)C)O[C@H](CO)[C@H](O)[C@@H]1O
Status: approved, chemically balanced.

Enzymes curated in Swiss-Prot (1 proteins, 1 organisms):
- Escherichia coli O157:H7: gnu (Q8X7P7; experimental; PMID:19923219)

Literature: PMID:19923219

Enzyme classification: EC 5.1.3.26, N-acetyl-alpha-D-glucosaminyl-diphospho-ditrans,octacis-undecaprenol 4-epimerase
Cross-references: MetaCyc RXN-14572; KEGG R10554
Rhea entry RHEA:34103.
